Pathway figure: Molecular model of SLC34A2 inhibiting the tumorigenesis and progression of LUAD
Paper: SLC34A2 inhibits tumorigenesis and progression via upregulating LRRK2/TTF-1/SELENBP1 axis in lung adenocarcinoma. Ying Zhu, et al. Cancer Gene Ther. 2025 Jul 2;32(8). PMC12353814, F7
Possible Homo sapiens genes, matched automatically to the figure's text: SLC34A2, LRRK2, SELENBP1, MTOR

Caption: Overexpression of SLC34A2 could inhibit the activation of MEK/ERK signaling pathway through up-regulating the expression of LRRK2, and subsequently suppressed the expression of p-TTF-1(Ser327), which upregulated the expression of SELENBP1 by regulating TTF-1 transcriptional activity. Ultimately, overexpression of SLC34A2 depressed the activation of PI3K/AKT/mTOR signaling pathway via up-regulating the expression of SELENBP1, which significantly inhibited the malignant characteristics of LUAD
